Azide
KEGG compound C19935
Also called: Nitrogen ion (N3-); Azide ion; Hydrazoate

Properties:
* Formula: N3
* Exact mass: 42.0092
* Mol weight: 42.0201

Reactions:
* Nitric oxide + Azide <=> Nitrous oxide + Nitrogen (R09808, EC 1.7.1.14)

Cross-references:
* CAS: 14343-69-2
* PubChem: 135626401
* PDB-CCD: AZI[PDBj]
